Organism: Homo sapiens
Source: DisGeNet, disease

Members (13):
ACTA2, CCN2, CD247, COL1A2, HLA-DQB1, IRF5, PSORS1C1, RHOB, S1PR5, SIRT1, SIRT7, STAT4, TNIP1

Category: Systemic Scleroderma